MKX (mohawk homeobox)
Homo sapiens, OmniPath curated transcription factor targets

Targets, with the resources that list them (3):
- RUNX2 (RUNX family transcription factor 2): CollecTRI, SIGNOR; PMID 33115953
- SCX (scleraxis bHLH transcription factor): CollecTRI, SIGNOR; PMID 33115953
- SOX5 (SRY-box transcription factor 5): CollecTRI, SIGNOR; PMID 33115953
